MNXR123393: reaction in the MetaNetX namespace

Reaction: acetyl-CoA + a [protein]-L-lysine = H(+) + N(6)-acetyl-L-lysine residue + CoA
Mass and charge balanced.
Compounds:
- acetyl-CoA (MNXM1104266; chebi:57288), C23H34N7O17P3S, charge -4, SMILES CC(=O)SCCNC(=O)CCNC(=O)[C@H](O)C(C)(C)COP(=O)([O-])OP(=O)([O-])OC[C@H]1O[C@@H](N2C=NC3=C2N=CN=C3N)[C@H](O)[C@@H]1OP(=O)([O-])[O-]
- a [protein]-L-lysine (MNXM729235; metacycM:Protein-L-lysine), C6H13N2O*2, charge 1, SMILES [*]N[C@@H](CCCC[NH3+])C([*])=O
- H(+) (MNXM1; mnx:PROTON), H, charge 1, SMILES [H+]
- N(6)-acetyl-L-lysine residue (MNXM726992; chebi:61930), C8H14N2O2*2, charge 0, SMILES [*]N[C@@H](CCCCNC(C)=O)C([*])=O
- CoA (MNXM727276; chebi:57287), C21H32N7O16P3S, charge -4, SMILES CC(C)(COP(=O)([O-])OP(=O)([O-])OC[C@H]1O[C@@H](N2C=NC3=C2N=CN=C3N)[C@H](O)[C@@H]1OP(=O)([O-])[O-])[C@@H](O)C(=O)NCCC(=O)NCCS
EC numbers: 2.3.1

The same reaction in each source database:
- MetaCyc RXN0-7160: a [protein]-L-lysine + acetyl-CoA <=> a [protein]-N6-acetyl-L-lysine + coenzyme A + H+
